A human signalling or metabolic network element (an asterisk marks a variant)

Definition:
TAC3* // TACR3

Steps:
1) TAC3* has lost its interaction with TACR3.

Variants:
6866v1 (TAC3*)  TAC3 mutation

Genes:
TAC3; tachykinin precursor 3 (GeneID 6866)
TACR3; tachykinin receptor 3 (GeneID 6870)

Name of this network: Mutation-inactivated TAC3 to TAC3-TACR3-PLC-PKC signaling pathway
KEGG network element N00883, Homo sapiens
Type: Variant

Network maps:
KISS1-GnRH-LH/FSH-E2 signaling (nt06323)
Hypogonadotropic hypogonadism (nt06361)

Diseases:
Hypogonadotropic hypogonadism (H00255)

References:
Topaloglu AK et al. TAC3 and TACR3 mutations in familial hypogonadotropic hypogonadism reveal a key role for Neurokinin B in the central control of reproduction. Nat Genet 41:354-8 (2009) doi:10.1038/ng.306
Francou B et al. Normosmic congenital hypogonadotropic hypogonadism due to TAC3/TACR3 mutations: characterization of neuroendocrine phenotypes and novel mutations. PLoS One 6:e25614 (2011) doi:10.1371/journal.pone.0025614
